Betaine biosynthesis via choline pathway in Escherichia coli O9:H4 (strain HS)

Class: Amine and polyamine biosynthesis

Regulator: HTH-type transcriptional regulator BetI, gene betI (EcHS_A0372), UniProt A7ZWV6
  Function: Repressor involved in the biosynthesis of the osmoprotectant glycine betaine. It represses transcription of the choline transporter BetT and the genes of BetAB involved in the synthesis of glycine betaine (By similarity).

Sub-pathway: betaine aldehyde from choline (cytochrome c reductase route)
Step 1 of 1: Oxygen-dependent choline dehydrogenase, gene betA (EcHS_A0370), UniProt A7ZWV4, EC 1.1.99.1, 1.2.1.8
  choline + A = betaine aldehyde + AH2 [RHEA:17433]
  betaine aldehyde + NAD(+) + H2O = glycine betaine + NADH + 2 H(+) [RHEA:15305]
  Cofactors: FAD
  Evidence for the pathway: by sequence model

Sub-pathway: betaine from betaine aldehyde
Step 1 of 1: Betaine aldehyde dehydrogenase, gene betB (EcHS_A0371), UniProt A7ZWV5, EC 1.2.1.8
  betaine aldehyde + NAD(+) + H2O => glycine betaine + NADH + 2 H(+) [RHEA:15305]
  Cofactors: K(+)
  Function: Involved in the biosynthesis of the osmoprotectant glycine betaine. Catalyzes the irreversible oxidation of betaine aldehyde to the corresponding acid.
  Evidence for the pathway: by sequence model
